6'-O-demethyl-dihydroaustalide K, austalide V, austalide K, 13-deacetoxyaustalide I and 4 more biosynthetic gene cluster from Penicillium arizonense IBT 12289 (MIBiG BGC0002930)

Organism: Penicillium arizonense IBT 12289 (NCBI taxon 1835702)
Biosynthetic class: PKS, Type II aromatic (ketide length 4); terpene, Sesquiterpene (precursor FPP; prenyltransferases 34577032; synthases 34576883)
Locus: LXJU01000010.1, positions 453251-490131. Evidence linking the locus to the compound: Heterologous expression [doi:10.1098/rstb.2022.0037]
Annotation: completeness complete, quality high, entry pending.

Compounds
6'-O-demethyl-dihydroaustalide K: C24H32O5, 400.2000 Da; class Cyclic polyketide, Sesquiterpenoid, Lactone; SMILES [H][C@@]12CC[C@]3(C)OC4=C(C)C5=C(C(=O)OC5)C(O)=C4C[C@]3([H])[C@@]1(C)CC[C@H](O)C2(C)C; structure evidence: NMR [doi:10.1098/rstb.2022.0037]; database ids chemspider:58197061
austalide V: also called 14S, 14, 18, 19R)-10-hydroxy-1, 17-dione, 4, 18-pentamethyl-2, 13R, 7-dioxapentacyclo[11.8.0.03, 19]henicosa-3(11), 9-triene-8, 9.014, (1S, 11.05; C24H30O5, 398.2000 Da; class Cyclic polyketide, Sesquiterpenoid, Lactone; SMILES [H][C@@]12CC[C@]3(C)OC4=C(C)C5=C(C(=O)OC5)C(O)=C4C[C@]3([H])[C@@]1(C)CCC(=O)C2(C)C; bioactivity: other at 1.0 micromolar; structure evidence: NMR [doi:10.1098/rstb.2022.0037]; database ids chebi:225762, chembl:CHEMBL4540771, chemspider:81361078, pubchem:145721299
austalide K: also called 11-dione, 6a, 13aR, 13, 8, 6aS, 13a, 4a, 9, 4-i)xanthene-3, 4, 13bS)-, (4aR, 13b-decahydro-12-methoxy-4, 13b-pentamethyl-, 1, 6, 2H-Benzo(a)furo(3, 5; C25H32O5, 412.2000 Da; class Cyclic polyketide, Sesquiterpenoid, Lactone; SMILES [H][C@@]12CC[C@]3(C)OC4=C(C)C5=C(C(=O)OC5)C(OC)=C4C[C@]3([H])[C@@]1(C)CCC(=O)C2(C)C; structure evidence: NMR [doi:10.1098/rstb.2022.0037]; database ids pubchem:159166, chebi:191807, chemspider:139990
13-deacetoxyaustalide I: also called 19, 18-trioxapentacyclo[11.9.0.03, 14S, 14, 19-pentamethyl-2, 20R)-10-methoxy-1, 17-dione, 4, 13R, 9-triene-8, 7, 9.014, (1S, 20]docosa-3(11), 11.05; C25H32O6, 428.2199 Da; class Cyclic polyketide; SMILES CC1=C2C(=C(C3=C1COC3=O)OC)C[C@H]4[C@@]5(CCC(=O)OC([C@H]5CC[C@]4(O2)C)(C)C)C; bioactivity: other at 2.1 micromolar, other at 6.25 micromolar; structure evidence: NMR [doi:10.1098/rstb.2022.0037]; database ids npatlas:NPA019035, pubchem:118706797, chemspider:32674952, chembl:CHEMBL3310796, chebi:212980
13-O-deacetylaustalide I: also called 19, 18-trioxapentacyclo[11.9.0.03, 14, 19-pentamethyl-2, 14R, 9.014, 20S, 17-dione, 4, 13R, 9-triene-8, 7, 20]docosa-3(11), (1S, 11.05, 21R)-21-hydroxy-10-methoxy-1; C25H32O7, 444.2148 Da; class Cyclic polyketide; SMILES CC1=C2C(=C(C3=C1COC3=O)OC)C[C@H]4[C@@]5(CCC(=O)OC([C@H]5[C@H](C[C@]4(O2)C)O)(C)C)C; bioactivity: other at 6.25 micromolar; structure evidence: NMR [doi:10.1098/rstb.2022.0037]; database ids pubchem:118706796, chembl:CHEMBL3310795, chemspider:78440398, npatlas:NPA015830
austalide U: also called 21R)-20, 19, 18-trioxapentacyclo[11.9.0.03, 20R, 14, 19-pentamethyl-2, 14R, 17-dione, 4, 13R, 9-triene-8, 7, 9.014, (1S, 20]docosa-3(11), 11.05, 21-dihydroxy-10-methoxy-1; C25H32O8, 460.2000 Da; class Cyclic polyketide, Sesquiterpenoid, Lactone; SMILES [H][C@]12CC3=C(OC)C4=C(COC4=O)C(C)=C3O[C@@]1(C)C[C@@H](O)[C@]1(O)[C@]2(C)CCC(=O)OC1(C)C; structure evidence: NMR [doi:10.1098/rstb.2022.0037]; database ids chebi:212051, pubchem:139590380
austalide B: also called 14b-pentamethyl-5H-3, 14a, 14bR)-1, 3, (3S, 5, 14, 9, 5a-epoxy-12H-furo[3, 3-a]xanthen-12-one, 5aR, 14aR, 2, 7aS, 7a, 13-dimethoxy-5, 4-i]oxepino[4, 6R, 6, 7, 14b-Decahydro-6-hydroxy-3, 10; C26H34O8, 474.2000 Da; class Cyclic polyketide, Sesquiterpenoid, Lactone; SMILES CC1=C2COC(=O)C2=C(C3=C1O[C@]4(C[C@H]([C@@]56[C@@]([C@H]4C3)(CC[C@@](O5)(OC6(C)C)OC)C)O)C)OC; structure evidence: NMR [doi:10.1098/rstb.2022.0037]; database ids pubchem:157978, chemspider:138997
austalide F: also called 14b-pentamethyl-5H-3, 14a, 14bS)-1, 3, 5, 14, 9, 5a-epoxy-12H-furo[3, 3-a]xanthen-12-one, 6-dihydroxy-3, 5aR, 14aR, 2, 3S, 7aS, 7a, 13-dimethoxy-5, 4-i]oxepino[4, (1R, 14b-Decahydro-1, 6R, 6, 7, 10; C26H34O9, 490.2000 Da; class Cyclic polyketide, Sesquiterpenoid, Lactone; SMILES CC1=C2COC(=O)C2=C(C3=C1O[C@]4(C[C@H]([C@@]56[C@@]([C@H]4C3)([C@@H](C[C@@](O5)(OC6(C)C)OC)O)C)O)C)OC; structure evidence: NMR [doi:10.1098/rstb.2022.0037]; database ids chemspider:58828582, pubchem:102060448

The name of the molecule Austalide T (from the reference paper)  is changed to Austalide U, based on the structure of the molecule in the databases (chebi, pubchem, npatlas).

Genes, in cluster order
astA (PENARI_c010G03298, OGE52610.1; 720 aa, - strand): phthalide-forming oxygenase and hydrolase hybrid protein. predicted role: biosynthetic, additional; domains p450
astB (PENARI_c010G02147, OGE52538.1; 295 aa, + strand): αKG-dependent dioxygenases. predicted role: biosynthetic, additional; domains PhyH
PENARI_c010G08037 (OGE52253.1; 658 aa, - strand): hypothetical protein. predicted role: biosynthetic, additional; domains Pyr_redox_2
astD (PENARI_c010G02251, OGE52521.1; 380 aa, - strand): methyltransferase. predicted role: biosynthetic, additional
astE (PENARI_c010G07355, OGE52440.1; 2473 aa, + strand): polyketide synthase. predicted role: biosynthetic; domain order SAT - PKS_KS(Iterative-KS) - PKS_AT - PKS_DH - PP-binding - cMT
astF (PENARI_c010G07889, OGE52317.1; 425 aa, - strand): flavin-dependent monooxygenase. predicted role: other
astG (PENARI_c010G07427, OGE52357.1; 327 aa, + strand): prenyl transferase
astH (PENARI_c010G02081, OGE52342.1; 159 aa, + strand): terpene cyclase
astI (PENARI_c010G00532, OGE52386.1; 298 aa, - strand): αKG-dependent dioxygenases. predicted role: biosynthetic, additional; domains PhyH
astJ (PENARI_c010G01937, OGE52373.1; 255 aa, - strand): short-chain reductase/dehydrogenase. predicted role: biosynthetic, additional
astK (PENARI_c010G00061, OGE52414.1; 319 aa, + strand): αKG-dependent dioxygenases. predicted role: biosynthetic, additional; domains PhyH
astL (PENARI_c010G07817, OGE52462.1; 415 aa, + strand): methyltransferase. predicted role: biosynthetic, additional

References: doi:10.1098/rstb.2022.0037, doi:10.1021/acs.jnatprod.9b00690, doi:10.1021/np500151b